EC 4.99.1.B2: vitamin B12 decyanase (BRENDA)

Protein in Thiobacillus denitrificans: Tbd_2719 (Q3SFD8) [Rempel 2018]
Natural substrates and products in Thiobacillus denitrificans: cyano-cobalamin + H2O -> hydroxyl-cobalamin + cyanide (cyano-Cbl, binding and decyanation) [Rempel 2018]; BtuMTd is merely a decyanating enzyme, and the potential reaction product hydroxyl-Cbl is subsequently transported by another protein. BtuMTd also mediates uptake of hydroxyl-Cbl in the growth assay. Mass spectrometric ligand analysis. BtuM binds vitamin B12 in its base-off conformation, in which the 5,6-dimethylbenzimidazole moiety does not bind to the cobalt ion, but with a cysteine residue as axial ligand of the corrin cobalt ion, BtuMTd binds cobalamin (Cbl) using cysteine ligation. In contrast, at physiological pH the conformation of free Cbl in aqueous solution is base-on with the 5,6-dimethylbenzimidazole moiety coordinated to the cobalt ion in the alpha-axial position [Rempel 2018]
Substrates and products in Thiobacillus denitrificans: dicyano-cobinamide + H2O -> hydroxyl-cobinamide + cyanide (cyano-Cbi, binding and decyanation) [Rempel 2018]; a cobalt-cysteine interaction allows for chemical modification of the substrate prior to translocation across the inner membrane, which is a rare feature among uptake systems. BtuM binds vitamin B12 in its base-off conformation (in which the 5,6-dimethylbenzimidazole moiety does not bind to the cobalt ion), with a cysteine residue as axial ligand of the corrin cobalt ion, the unusual thiolate coordination allows for decyanation of vitamin B12, a unique feature for a vitamin B12-transport protein. BtuMTd binds cobalamin using cysteine ligation followed by BtuMTd catalysed decyanation reaction. Cys80 is required for decyanation of cyano-cobinamide, and binding and modification of the substrate are separate events, the cysteine is also required for base-on to base-off conversion [Rempel 2018]
Function in Thiobacillus denitrificans: evolution (BtuM homologues (apart from one exception) are found exclusively in organisms lacking an ECF-module. In contrast to BtuM proteins, ECF-type ABC transporters are predominantly found in Gram-positive bacteria. They are multi-subunit complexes consisting of two peripheral ATPases and two transmembrane components (EcfT and S-component). EcfT and the ATPases together form the socalled ECF-module. S-Components bind the transported substrate, and dynamically associate with the ECF-module to allow substrate translocation. Intriguingly, no homologues of EcfT can be found in Thiobacillus denitrificans) [Rempel 2018]; BtuMTd structure function relationship analysis, detailed overview. The proposed decyanation mechanism differs from the mechanism used by CblC, where a flavin acts as reducing agent. In CblC, the flavin donates two electrons resulting in the reductive decyanation (CN-) and the reduction of the Co2+ ion. For BtuMTd, cysteine-catalysed reductive decyanation only results in the release of CN-, but not in the reduction of the Co2+-ion [Rempel 2018]; function and structure of BtuMTd, cobalamin binding structure, overview [Rempel 2018]; physiological function (potential alternative inner membrane vitamin B12 transporter BtuM is a predicted bacterial vitamin B12 uptake system. Uptake of vitamin B12 is essential for many prokaryotes. BtuMTd supports vitamin B12-dependent growth. Cyano-cobalamin (Cbl) contains a cyano-group as the beta-ligand. Cyano-Cbl is the most stable form of vitamin B12 but, despite the tight binding of the beta-ligand, in the crystal structure the cyano-group is absent indicating protein-mediated decyanation, in place of the cyano-group, the imidazole group of His207 from a neighbouring BtuMTd molecule in the crystal is located at the beta-axial position) [Rempel 2018]
Localisation in Thiobacillus denitrificans: inner membrane (integral membrane enzyme) [Rempel 2018]
Variants in Thiobacillus denitrificans: D67A (site-directed mutagenesis, the mutant cannot be purified) [Rempel 2018]; H28A (site-directed mutagenesis, binding of cobalamin to the mutant is accompanied by decyanation, indicating that the conserved residue is not essential for the reaction) [Rempel 2018]; R153A (site-directed mutagenesis, binding of cobalamin to the mutant is accompanied by decyanation, indicating that the conserved residue is not essential for the reaction) [Rempel 2018]; Y85L (site-directed mutagenesis, binding of cobalamin to the mutant is accompanied by decyanation, indicating that the conserved residue is not essential for the reaction) [Rempel 2018]
pH optimum in Thiobacillus denitrificans: 7.5 (assay at) [Rempel 2018]
Temperature optimum in Thiobacillus denitrificans: 22 °C (decyanation assay at room temperature) [Rempel 2018]; 37 °C (growth assay at) [Rempel 2018]
Crystal structure in Thiobacillus denitrificans: crystal structure PDB ID 6FFV [Rempel 2018]
Cloning in Thiobacillus denitrificans: recombinant expression of C-terminally His8-tagged wild-type and mutant enzymes in Escherichia coli strain MC1061 [Rempel 2018]
Names used in Thiobacillus denitrificans: BtuM [Rempel 2018]; BtuMTd [Rempel 2018]; Tbd_2719 [Rempel 2018]; vitamin B12 decyanase transporter [Rempel 2018]

References:
[Rempel 2018] Rempel, S.; Colucci, E.; de Gier, J.W.; Guskov, A.; Slotboom, D.J. Cysteine-mediated decyanation of vitamin B12 by the predicted membrane transporter BtuM (2018), Nat. Commun., 9, 3038 .